Pathway figure: Effects of KRAS inhibition on oncogenic cellular signaling
Paper: Therapeutic advances with KRASG12C inhibitors and combination strategies in non-small cell lung cancer brain metastases. Debanjan Bhattacharya, et al. Cancer Gene Ther. 2026 Feb 9;33(3). PMC13109049, F1
Candidate Homo sapiens genes, from OCR of the figure and alias matching: GRB2, SOS1, KRAS, MTOR, MYC

Caption: Receptor tyrosine kinase signaling promotes KRAS activation, driving downstream signaling pathways associated with tumor cellular proliferation, survival, and metabolism. The figure illustrates the mechanism by which specific KRAS (ON) and KRAS (OFF) KRASG12C inhibitors suppress downstream oncogenic signaling. Created with Biorender.com
